Relations of Homo sapiens GAB2 in Comparative Toxicogenomics Database, through Pathway Commons
This database curates links between chemicals and genes. Its gene-to-gene pairs are inferred by rule, often only because both genes are linked to the same chemical, so the cited papers may not show a direct effect.

GAB2 is affected by (-)-epigallocatechin 3-gallate [PMID 22079256]; 17beta-estradiol [PMID 31614463]; 2-methylcholine [PMID 21179406]; 4,4'-sulfonyldiphenol [PMID 31601247]; Aflatoxin B2 alpha [PMID 30157460]; BKM120 [PMID 36139627]; CGP 52608 [PMID 28238834]; FR900359 [PMID 37730182]; Glyphosate [PMID 31295307]; N(alpha)-methyl-L-tryptophan [PMID 31054353]; Vitamin E [PMID 19244175]; afimoxifene [PMID 21233418]; aflatoxin B1 [PMID 30157460]; all-trans-retinoic acid [PMID 33167477]; benzo[a]pyrene [PMID 20064835, 27901495, 32234424]; benzo[a]pyrene diol epoxide I [PMID 26238291]; bisphenol A [PMID 22576693, 25181051, 28505145, 30903817, 31601247]; caffeine [PMID 35688186]; carbamazepine [PMID 24752500]; cisplatin [PMID 27594783]; copper(II) sulfate [PMID 19549813, 21595052]; cyclosporin A [PMID 19770486, 25562108, 27989131]; diclofenac [PMID 24752500]; dicrotophos [PMID 28302478]; doxorubicin [PMID 29803840].
GAB2 is affected by estrogen [PMID 21233418]; fulvestrant [PMID 31601247]; hydrogen peroxide [PMID 20044591]; iron dichloride [PMID 35984750]; leflunomide [PMID 28988120]; methylmercury chloride [PMID 23179753]; niclosamide [PMID 36318118]; ozone [PMID 35430440]; perfluorooctanoic acid [PMID 36326898]; phenobarbital [PMID 19159669]; potassium chromate [PMID 22079256]; quercetin [PMID 35688186]; sodium arsenite [PMID 34032870]; sotorasib [PMID 36139627]; sulforaphane [PMID 31838189]; trametinib [PMID 36139627]; triclosan [PMID 30510588]; tris(2-butoxyethyl) phosphate [PMID 29024780]; urethane [PMID 28818685]; valproic acid [PMID 19101580, 29154799].
GAB2 is in a complex with RORA.